EC 2.5.1.31: ditrans,polycis-undecaprenyl-diphosphate synthase [(2E,6E)-farnesyl-diphosphate specific]

Other names: bactoprenyl-diphosphate synthase; ditrans,polycis-undecaprenylcistransferase; ditrans,polycis-undecaprenyl-diphosphate synthase; undecaprenyl-diphosphate synthase; undecaprenyl pyrophosphate synthase; undecaprenyl pyrophosphate synthetase; UPP synthetase
Class: Transferases (EC 2.-.-.-) > Transferring alkyl or aryl groups, other than methyl groups (EC 2.5.-.-) > Transferring alkyl or aryl groups, other than methyl groups (EC 2.5.1.-)
Reaction catalysed:
- 8 isopentenyl diphosphate + (2E,6E)-farnesyl diphosphate = di-trans,octa-cis-undecaprenyl diphosphate + 8 diphosphate
Rhea reactions: 8 isopentenyl diphosphate + (2E,6E)-farnesyl diphosphate = di-trans,octa-cis-undecaprenyl diphosphate + 8 diphosphate (RHEA:27551)
Comments:
- Undecaprenyl pyrophosphate synthase catalyzes the consecutive condensation reactions of a farnesyl diphosphate with eight isopentenyl diphosphates, in which new cis-double bonds are formed, to generate undecaprenyl diphosphate that serves as a lipid carrier for peptidoglycan synthesis of bacterial cell wall.
Cofactors recorded on its proteins: Mg(2+) (43)
Pathways recorded on its proteins:
- Protein modification; protein glycosylation (1)
- Lipid metabolism (1)

Swiss-Prot proteins (43 in 43 organisms):
- Acinetobacter baylyi (strain ATCC 33305 / BD413 / ADP1): uppS (Q6FCH1)
- Aliivibrio fischeri (strain ATCC 700601 / ES114) (Vibrio fischeri): uppS (Q5E3E3)
- Blochmanniella floridana: uppS (Q7VRE1)
- Buchnera aphidicola subsp. Acyrthosiphon pisum (strain APS) (Acyrthosiphon pisum symbiotic bacterium): uppS (P57330)
- Buchnera aphidicola subsp. Baizongia pistaciae (strain Bp): uppS (Q89AP0)
- Buchnera aphidicola subsp. Schizaphis graminum (strain Sg): uppS (Q8K9S6)
- Coxiella burnetii (strain RSA 493 / Nine Mile phase I): uppS (Q83BV5)
- Escherichia coli (strain K12): ispU (P60472)
- Escherichia coli O157:H7: uppS (P60474)
- Escherichia coli O6:H1 (strain CFT073 / ATCC 700928 / UPEC): uppS (P60473)
- Francisella tularensis subsp. tularensis (strain SCHU S4 / Schu 4): uppS (Q5NHX6)
- Giardia intestinalis (strain ATCC 50803 / WB clone C6) (Giardia lamblia): UPPS (A8B1Z2)
- Haemophilus ducreyi (strain 35000HP / ATCC 700724): uppS (Q7VM20)
- Haemophilus influenzae (strain ATCC 51907 / DSM 11121 / KW20 / Rd): uppS (P44938)
- Lactiplantibacillus plantarum (strain ATCC BAA-793 / NCIMB 8826 / WCFS1) (Lactobacillus plantarum): uppS (Q88VJ8)
- Legionella pneumophila (strain Lens): uppS (Q5WZ40)
- Legionella pneumophila (strain Paris): uppS (Q5X7N9)
- Legionella pneumophila subsp. pneumophila (strain Philadelphia 1 / ATCC 33152 / DSM 7513): uppS (Q5ZY69)
- Micrococcus luteus (Micrococcus lysodeikticus): uppS (O82827)
- Pasteurella multocida (strain Pm70): uppS (Q9CJL4)
- Pectobacterium atrosepticum (strain SCRI 1043 / ATCC BAA-672) (Erwinia carotovora subsp. atroseptica): uppS (Q6D8D8)
- Photobacterium profundum (strain SS9): uppS (Q6LN28)
- Photorhabdus laumondii subsp. laumondii (strain DSM 15139 / CIP 105565 / TT01) (Photorhabdus luminescens subsp. laumondii): uppS (Q7N8P2)
- Pseudomonas aeruginosa (strain ATCC 15692 / DSM 22644 / CIP 104116 / JCM 14847 / LMG 12228 / 1C / PRS 101 / PAO1): uppS (Q9HXY2)
- Pseudomonas putida (strain ATCC 47054 / DSM 6125 / CFBP 8728 / NCIMB 11950 / KT2440): uppS (Q88MH6)
- Pseudomonas syringae pv. tomato (strain ATCC BAA-871 / DC3000): uppS (Q886N9)
- Salmonella paratyphi A (strain ATCC 9150 / SARB42): uppS (Q5PD68)
- Salmonella typhi: uppS (Q8Z9A5)
- Salmonella typhimurium (strain LT2 / SGSC1412 / ATCC 700720): uppS (Q8ZRP2)
- Shewanella oneidensis (strain ATCC 700550 / JCM 31522 / CIP 106686 / LMG 19005 / NCIMB 14063 / MR-1): uppS (Q8EGH1)
- Shigella flexneri: uppS (P60475)
- Vibrio cholerae serotype O1 (strain ATCC 39315 / El Tor Inaba N16961): uppS (Q9KPV6)
- Vibrio parahaemolyticus serotype O3:K6 (strain RIMD 2210633): uppS (Q87ME1)
- Vibrio vulnificus (strain CMCP6): uppS (Q8DBF7)
- Vibrio vulnificus (strain YJ016): uppS (Q7MIG4)
- Wigglesworthia glossinidia brevipalpis: uppS (Q8D2G7)
- Xanthomonas campestris pv. campestris (strain ATCC 33913 / DSM 3586 / NCPPB 528 / LMG 568 / P 25): uppS (Q8PAV7)
- Xanthomonas citri pv. citri (strain 306): uppS (Q8PMK9)
- Xanthomonas oryzae pv. oryzae (strain KACC10331 / KXO85): uppS (Q5H1E5)
- Xylella fastidiosa (strain 9a5c): uppS (Q9PEH8)
- Xylella fastidiosa (strain Temecula1 / ATCC 700964): uppS (Q87EH7)
- Yersinia pestis: uppS (Q8ZH61)
- Yersinia pseudotuberculosis serotype I (strain IP32953): uppS (Q667J4)
